arnt2 (ZFIN:ZDB-GENE-001207-3)
GO-CAM causal activity model. Organism: Danio rerio.

Annotated activities:
- arnt2 acts causally upstream of or within swim bladder inflation [mutant phenotype: PMID 19374551]
- arnt2 acts causally upstream of or within axon guidance [mutant phenotype: PMID 23222439]
- arnt2 acts causally upstream of or within hypothalamus cell differentiation [mutant phenotype: PMID 19234064]
- arnt2 acts causally upstream of or within dopaminergic neuron differentiation [mutant phenotype: PMID 19234064]
- arnt2 acts causally upstream of or within cardiac ventricle morphogenesis [mutant phenotype: PMID 19374551]
- arnt2 acts causally upstream of or within positive regulation of DNA-templated transcription [physical interaction: PMID 16306231]
- arnt2 acts causally upstream of or within liver morphogenesis [mutant phenotype: PMID 19374551]
- arnt2 acts causally upstream of or within cell-cell adhesion [mutant phenotype: PMID 19123687]
- arnt2 acts causally upstream of or within ventricular system development [mutant phenotype: PMID 19374551]
- arnt2 acts causally upstream of or within diencephalon development [mutant phenotype: PMID 19234064]